N1a-N2b:*-C8y:C1b-C1b
KEGG reaction class RC02634 (atom-type changes at the reaction centre, the different atoms and the matched atoms)

Substrate-product pairs:
* L-Lysine / [tRNA(Ile2)]-lysidine34

Reactions:
* [tRNA(Ile2)]-cytidine34 + L-Lysine + ATP <=> [tRNA(Ile2)]-lysidine34 + AMP + Diphosphate + H2O (R09597)

Orthologs:
* tRNA(Ile)-lysidine synthase [EC:6.3.4.19] (K04075)
